Left side:
- hexacosan-1-ol: CHEBI:28415; formula C26H54O, charge 0; SMILES CCCCCCCCCCCCCCCCCCCCCCCCCCO
- (9Z)-octadecenoyl-CoA [oleoyl-CoA(4−)]: CHEBI:57387; formula C39H64N7O17P3S, charge -4; SMILES CCCCCCCC/C=C\CCCCCCCC(=O)SCCNC(=O)CCNC(=O)[C@H](O)C(C)(C)COP(=O)([O-])OP(=O)([O-])OC[C@H]1O[C@@H](n2cnc3c(N)ncnc32)[C@H](O)[C@@H]1OP(=O)([O-])[O-]
Right side:
- 1-O-hexacosyl (9Z)-octadecenoate [1-O-hexacosyl oleate]: CHEBI:232009; formula C44H86O2, charge 0; SMILES CCCCCCCC/C=C\CCCCCCCC(=O)OCCCCCCCCCCCCCCCCCCCCCCCCCC
- CoA [coenzyme A(4−)]: CHEBI:57287; formula C21H32N7O16P3S, charge -4; SMILES CC(C)(COP(=O)([O-])OP(=O)([O-])OC[C@H]1O[C@@H](n2cnc3c(N)ncnc32)[C@H](O)[C@@H]1OP(=O)([O-])[O-])[C@@H](O)C(=O)NCCC(=O)NCCS
Reaction SMILES (left to right): CCCCCCCCCCCCCCCCCCCCCCCCCCO.CCCCCCCC/C=C\CCCCCCCC(=O)SCCNC(=O)CCNC(=O)[C@H](O)C(C)(C)COP(=O)([O-])OP(=O)([O-])OC[C@H]1O[C@@H](N2C=NC3=C2N=CN=C3N)[C@H](O)[C@@H]1OP(=O)([O-])[O-]>>CCCCCCCC/C=C\CCCCCCCC(=O)OCCCCCCCCCCCCCCCCCCCCCCCCCC.CC(C)(COP(=O)([O-])OP(=O)([O-])OC[C@H]1O[C@@H](N2C=NC3=C2N=CN=C3N)[C@H](O)[C@@H]1OP(=O)([O-])[O-])[C@@H](O)C(=O)NCCC(=O)NCCS
Status: approved, chemically balanced.

Literature: PMID:35238077

These participants make up RHEA:81795: hexacosan-1-ol + (9Z)-octadecenoyl-CoA = 1-O-hexacosyl (9Z)-octadecenoate + CoA
Specific form of: a very long-chain fatty alcohol + a fatty acyl-CoA = a very-long-chain alcohol wax ester + CoA (RHEA:81823)
